Organism: Homo sapiens

Regulation collected from pathway and interaction resources:
- ATR (Serine/threonine-protein kinase ATR) acts on [this gene product] [SPIKE; PMID 17478428]
- CSNK1A1 (Casein kinase I isoform alpha) acts on [this gene product] [SIGNOR; PMID 17635105]
- PDPK1 (3-phosphoinositide-dependent protein kinase 1) inhibits [this gene product] [SIGNOR; PMID 17635105]
- PPP1CA (Serine/threonine-protein phosphatase PP1-alpha catalytic subunit) acts on [this gene product] [DEPOD, SIGNOR; PMID 17635105]
- PPP1CB (Serine/threonine-protein phosphatase PP1-beta catalytic subunit) acts on [this gene product] [DEPOD, SIGNOR; PMID 17635105]
- PPP1CC (Serine/threonine-protein phosphatase PP1-gamma catalytic subunit) acts on [this gene product] [DEPOD, SIGNOR; PMID 17635105]
- Signalling regulators without a cited paper, each acts on [this gene product]: PRKD1 [iPTMnet]
- AR (Androgen receptor) regulates transcription of [this gene product] [HTRIdb; PMID 20610535]
- CTCF (Transcriptional repressor CTCF) induces transcription of [this gene product] [DoRothEA-A, ENCODE-proximal, HOCOMOCO, JASPAR, ORegAnno, PAZAR, DoRothEA confidence A; PMID 22951020]
- TP63 (Tumor protein 63) induces transcription of [this gene product] [HTRI, HTRIdb, DoRothEA confidence D; PMID 17521434]
- Dephosphorylation at Ser68 by PPP1CC [SIGNOR; PMID 17635105]; PPP1CA [SIGNOR; PMID 17635105]; PPP1CB [SIGNOR; PMID 17635105]
- Phosphorylation at Ser68 by PPP1CC [SIGNOR; PMID 17635105]; PPP1CA [SIGNOR; PMID 17635105]; PDPK1 [SIGNOR; PMID 17635105]; PPP1CB [SIGNOR; PMID 17635105]
- Phosphorylation at Ser77 by CSNK1A1 [SIGNOR; PMID 17635105]
- Binding partners, no direction known: [this gene product] [HuRI, IntAct; PMID 25416956, 32296183]; CDKN2C [HINT, HuRI, IntAct; PMID 25910212, 25416956, 31515488, 32296183]; DACH1 [HuRI, IntAct; PMID 25416956, 32296183]; GEM [HuRI, IntAct; PMID 25416956, 32296183]; HBQ1 [HuRI, IntAct; PMID 32296183]; HEXIM2 [HINT, HuRI, IntAct; PMID 33961781, 32296183]; ITPR1 [HINT, HPRD; PMID 12525476, 27995898]; JOSD2 [HINT, HuRI, IntAct; PMID 19615732, 33961781, 32296183]

Intercellular roles and location: intracellular, plasma membrane
NetPath pathways: Epidermal growth factor receptor (EGFR)

Target: AHCYL1
Identifier: O43865
Protein name: S-adenosylhomocysteine hydrolase-like protein 1